Reaction: NADH (MNXM10) + 3-(imidazol-5-yl)pyruvate (MNXM1103) + H(+) (MNXM1) = (S)-3-(imidazol-5-yl)lactate (MNXM732015) + NAD(+) (MNXM8)
Mass and charge balanced.

The same reaction in each source database:
- KEGG: (S)-3-(Imidazol-5-yl)lactate + NAD+ <=> Imidazol-5-yl-pyruvate + NADH + H+
- KEGG: Imidazol-5-yl-pyruvate + NADH + H+ <=> Imidazole lactate + NAD+
- MetaCyc: 3-(imidazol-5-yl)lactate + NAD+ <=> 3-(imidazol-5-yl)pyruvate + NADH + H+
- Rhea: (S)-3-(imidazol-5-yl)lactate + NAD(+) = 3-(imidazol-5-yl)pyruvate + NADH + H(+)
- ModelSEED: NAD + (S)-3-(Imidazol-5-yl)lactate = NADH + 2 H+ + Imidazole pyruvate
- ModelSEED: NADH + 2 H+ + Imidazole pyruvate = NAD + Imidazole lactate
- ModelSEED: NAD + Imidazole lactate = NADH + 2 H+ + Imidazole pyruvate

Names: (S)-3-(imidazol-5-yl)lactate:NAD+ oxidoreductase; (S)-3-(Imidazol-5-yl)lactate:NAD+ oxidoreductase; R04185; R04876; (S)-3-(imidazol-5-yl)lactate:NAD(P)+ oxidoreductase; 3-(imidazol-5-yl)lactate dehydrogenase; imidazol-5-yl lactate dehydrogenase; IMILACTDEHYDROG-RXN.e.metaexp.NAD_NADH; L-lactate dehydrogenase
EC numbers: 1.1.1.111 (3-(imidazol-5-yl)lactate dehydrogenase); 1.1.1.27 (L-lactate dehydrogenase)
Source identifiers: KEGG R04185, KEGG R04876, MetaCyc RXN-7572, Rhea 12036, ModelSEED rxn02923, ModelSEED rxn03330, ModelSEED rxn36750
MetaNetX MNXR148589
